Pathway figure: Essential metabolism and mitochondrial regulation on B cells (A) and Antibody-Secreting Cells (B)
Paper: Mitochondria as central hub of the immune system. Cristiane Naffah de Souza Breda, et al. Redox Biol. 2019 Sep;26:101255. PMC6598836, F4
Possible Homo sapiens genes, matched automatically to the figure's text: BCR, CD40, CD4, FAS, CD9

Caption: Essential metabolism and mitochondrial regulation on B cells (A) and Antibody-Secreting Cells (B). A. B cells are activated through T cell-independent or -dependent mechanisms. B cell activation increases both aerobic glycolysis and OXPHOS rates, enhancing the expression of the glucose transporter Glut1 and mitochondrial mass. Part of the TCA cycle fueling is used to de novo lipid biosynthesis via citrate transport from the mitochondria into the cytoplasm. B cell activation promotes both oxidants and antioxidants production, which the balance regulates B cell survival, effector functions and cell fate. Higher mtROS levels are important for sustaining both mitochondrial activity and mass, activating the CSR. On the other hand, lower mtROS levels were directly associated with plasma cell differentiation. Moreover, B cell activation also increases the mitochondria number and change their anatomy from an elongated to a rounded shape. Recently, CpG-stimulated TLR9 in B cells causes mtDNA releasing into the extracellular environment and its associated in stimulating anti-viral responses via type I IFN production. B. ASCs have high metabolic demand in order to produce antibodies. Part of the glucose is used to glycosylate antibodies and intracellular membrane expansion. Higher antioxidant activity is associated with increased IgM secretion by ASCs. Different subtypes of plasma cells show different metabolic profiles. LLPCs show increased glucose uptake, CD98 amino acid transporter expression and autophagosome mass compared to SLPCs. a.a: amino acids.ASC: Antibody-Secreting Cell, BCR, B Cell Receptor, CSR, Class-Switch Recombination, FAS, Fatty Acid Synthesis, GSH, Glutathione, LLPCs, Long-Lived Plasma Cells, OXPHOS, Oxidative Phosphorylation, PPP, Pentose Phosphate Pathway, SLPCs, Short-Lived Plasma Cells, TCR, T Cell Receptor, TLR, Toll-Like Receptor, TCA, Tricarboxylic Acid Cycle, xCT, Cystine/glutamate transporter.
